Red-Glutaredoxins (cpd28057) in ModelSEED biochemistry

formula C10H16N5O4R4S2, charge 1; SMILES *NC(=O)C(CS)NC(=O)C(*)NC(=O)C(*)NC(=O)C(CS)[NH2+]*

Synonyms: a glutaredoxin dithiol; a reduced glutaredoxin

MetaCyc Red-Glutaredoxins

Formed in:
- 2 H+ + 2 e- + Ox-Glutaredoxins <=> Red-Glutaredoxins (rxn19838)
- 2 GSH + Ox-Glutaredoxins <=> Oxidized glutathione + Red-Glutaredoxins (rxn20612, EC 1.8.4.2)
- 2 GSH + Ox-Glutaredoxins <=> Red-Glutaredoxins (rxn45034)
Consumed in:
- H+ + Arsenate + Red-Glutaredoxins <=> H2O + Arsenite + Ox-Glutaredoxins (rxn25858, EC 1.20.4.1)
- Protein-Disulfides + Red-Glutaredoxins <=> Ox-Glutaredoxins + Protein-Dithiols (rxn41905)
- L-Selenocysteine + Red-Glutaredoxins <=> Sulfite + L-Cysteine + Ox-Glutaredoxins (rxn46956)
- Red-Glutaredoxins + a [2-Cys peroxiredoxin] with a disulfide bond <=> Ox-Glutaredoxins + a [2-Cys peroxiredoxin] with reduced L-cysteine residues (rxn57370)
- Protein-Ox-Disulfides + Red-Glutaredoxins <=> Ox-Glutaredoxins + Protein-Red-Disulfides (rxn57490)
- H+ + Red-Glutaredoxins + S-glutathionyl-thiarsahydroxy-[arsenate reductase] <=> H2O + S-arsorososulfanethiol-[arsenate reductase] + a [glutaredoxin]-glutathione disulfide (rxn58205)
- GSH + H+ + Arsenate + Red-Glutaredoxins <=> H2O + Arsenite + a [glutaredoxin]-glutathione disulfide (rxn58289)
- Alkyl-Hydro-Peroxides + Red-Glutaredoxins <=> H2O + Alcohols + Ox-Glutaredoxins (rxn58883)